EC 3.1.4.1: phosphodiesterase I (BRENDA) (part 7 of 11)
Reaction: [nucleotide]n + H2O = [nucleotide]m + Nucleotide

KM (continued):
- 0.41 mM for p-nitrophenylthymidine 5'-phosphate; Rattus norvegicus [Stefanovic 1995]
- 0.43 mM for ApA; Lactobacillus acidophilus [Sabatini 1969]
- 0.66 mM for bis-p-nitrophenyl phosphate (+/- 0.09, with 20 mM PO43- and 1 mM Ni2+); Methanocaldococcus jannaschii [Chen 2004]
- 0.7 mM for p-nitrophenylthymidine 5'-phosphate; Bos taurus [Hawley 1984]
- 0.8 mM for bis(4-methylumbelliferyl) phosphate; Bos taurus [Hawley 1984]
- 0.85 mM for bis(p-nitrophenyl) phosphate; Bos taurus [Kelly 1977]
- 0.96 mM for 5'-p-nitrophenyladenosine 5'-phosphate (FS-44: 5'-PDase activity of bifunctional enzyme: cyclic-ribonucleotide phosphomutase-5'-phosphodiesterase); Aspergillus niger [Chohnan 1994]
- 1.01 mM for bis-p-nitrophenyl phosphate (+/- 0.13, with 50 mM PO43- and 1 mM Ni2+); Methanocaldococcus jannaschii [Chen 2004]
- 1.2 mM for bis(4-nitrophenyl)phosphate (mutant P178A, pH 7.4, 37°C); Arabidopsis thaliana [Spaeth 2007]
- 1.53 mM for p-Nitrophenylphosphorylcholine (+/- 0.1, with 20 mM Mn2+); Methanocaldococcus jannaschii [Chen 2004]
- 1.54 mM for p-nitrophenylthymidine 5'-phosphate (lymphoblastoma L5178Y); Mus musculus [Fukazawa 1985]
- 1.6 mM for bis(p-nitrophenyl) phosphate; Bos taurus [Hawley 1984]
- 1.6 mM for p-nitrophenylthymidine 5'-phosphate (milk fat globule membrane); Bos taurus [Kanno 1989]
- 1.7 mM for p-nitrophenyl ethyl phosphate (mutant enzyme C57S, at 30°C, in 44 mM succinic acid, 33 mM imidazole, 33 mM diethanolamine, pH 7.5); Rhizobium leguminosarum [Jonas 2008]
- 1.7 mM for p-nitrophenylthymidine 5'-phosphate (cytoplasmic membrane of mammary gland); Bos taurus [Kanno 1989]
- 1.8 mM for bis(4-nitrophenyl)phosphate (mutant R252G, pH 7.4, 37°C); Arabidopsis thaliana [Spaeth 2007]
- 11 mM for p-Nitrophenyl phenylphosphonate; Bos taurus [Kelly 1977]
- 120 mM for 2-naphthyl methylphosphonate; Bos taurus [Kelly 1977]
- 13.2 mM for bis(4-nitrophenyl)phosphate (mutant C25G, pH 7.4, 37°C); Arabidopsis thaliana [Spaeth 2007]
- 14 mM for p-Nitrophenyl phenylphosphonate (mutant enzyme K337A, at 30°C, in 44 mM succinic acid, 33 mM imidazole, 33 mM diethanolamine, pH 7.5); Rhizobium leguminosarum [Jonas 2008]
- 14.4 mM for bis(p-nitrophenyl) phosphate (cytoplasmic membrane of mammary gland); Bos taurus [Kanno 1989]
- 15 mM for p-Nitrophenyl phenylphosphonate; Bos taurus [Hawley 1984]
- 15 mM for p-Nitrophenyl phenylphosphonate (mutant enzyme H218A, at 30°C, in 44 mM succinic acid, 33 mM imidazole, 33 mM diethanolamine, pH 7.5); Rhizobium leguminosarum [Jonas 2008]
- 152.2 mM for p-Nitrophenyl phenylphosphonate (cytoplasmic membrane of mammary gland); Bos taurus [Kanno 1989]
- 18 mM for 2-naphthyl phenylphosphonate; Bos taurus [Kelly 1977]
- 18.3 mM for bis-p-nitrophenyl phosphate (pH 8.5, 37°C, presence of 0.5 mM phosphate); Escherichia coli [Miller 2007]
- 2 mM for 4-methylumbelliferyl thymidine 5'-phosphate; Bos taurus [Hawley 1984]
- 2.3 mM for p-nitrophenyl ethyl phosphate (wild type enzyme, at 30°C, in 44 mM succinic acid, 33 mM imidazole, 33 mM diethanolamine, pH 7.5); Rhizobium leguminosarum [Jonas 2008]
- 2.7 mM for bis(p-nitrophenyl) phosphate; Bos taurus [Hawley 1983]
- 2.8 mM for ApC; Lactobacillus acidophilus [Sabatini 1969]
- 2.8 mM for p-Nitrophenyl phenylphosphonate (mutant enzyme C57A, at 30°C, in 44 mM succinic acid, 33 mM imidazole, 33 mM diethanolamine, pH 7.5); Rhizobium leguminosarum [Jonas 2008]
- 2.9 mM for p-nitrophenyl ethyl phosphate (mutant enzyme C57A, at 30°C, in 44 mM succinic acid, 33 mM imidazole, 33 mM diethanolamine, pH 7.5); Rhizobium leguminosarum [Jonas 2008]
- 202 mM for p-Nitrophenyl phenylphosphonate (milk fat globule membrane); Bos taurus [Kanno 1989]
- 22.2 mM for bis(4-nitrophenyl)phosphate (mutant P64A, pH 7.4, 37°C); Arabidopsis thaliana [Spaeth 2007]
- 28 mM for p-Nitrophenyl phenylphosphonate (mutant enzyme Y105A, at 30°C, in 44 mM succinic acid, 33 mM imidazole, 33 mM diethanolamine, pH 7.5); Rhizobium leguminosarum [Jonas 2008]
- 3 mM for p-Nitrophenyl phenylphosphonate (wild type enzyme, at 30°C, in 44 mM succinic acid, 33 mM imidazole, 33 mM diethanolamine, pH 7.5); Rhizobium leguminosarum [Jonas 2008]
- 3.33 mM for p-Nitrophenylphosphorylcholine (+/- 0.5, with 1 mM Ni2+); Methanocaldococcus jannaschii [Chen 2004]
- 3.5 mM for bis(4-nitrophenyl)phosphate (mutant E208A, pH 7.4, 37°C); Arabidopsis thaliana [Spaeth 2007]
- 3.8 mM for p-Nitrophenyl phenylphosphonate (mutant enzyme C57S, at 30°C, in 44 mM succinic acid, 33 mM imidazole, 33 mM diethanolamine, pH 7.5); Rhizobium leguminosarum [Jonas 2008]
- 34.6 mM for p-Nitrophenyl phenylphosphonate; Bos taurus [Hawley 1983]
- 4 mM for p-Nitrophenyl phenylphosphonate (mutant enzyme N78A, at 30°C, in 44 mM succinic acid, 33 mM imidazole, 33 mM diethanolamine, pH 7.5); Rhizobium leguminosarum [Jonas 2008]
- 4.8 mM for p-nitrophenyl ethyl phosphate (mutant enzyme T107A, at 30°C, in 44 mM succinic acid, 33 mM imidazole, 33 mM diethanolamine, pH 7.5); Rhizobium leguminosarum [Jonas 2008]
- 4.9 mM for 4-methylumbelliferyl phenylphosphonate; Bos taurus [Hawley 1984]
- 41 mM for p-nitrophenyl chloromethylphosphonate; Bos taurus [Kelly 1977]
- 43 mM for p-Nitrophenyl phenylphosphonate (mutant enzyme Q13A, at 30°C, in 44 mM succinic acid, 33 mM imidazole, 33 mM diethanolamine, pH 7.5); Rhizobium leguminosarum [Jonas 2008]
- 45 mM for p-nitrophenyl ethyl phosphate (mutant enzyme N78A, at 30°C, in 44 mM succinic acid, 33 mM imidazole, 33 mM diethanolamine, pH 7.5); Rhizobium leguminosarum [Jonas 2008]
- 50 mM for p-nitrophenyl ethyl phosphate (mutant enzyme Q13A, at 30°C, in 44 mM succinic acid, 33 mM imidazole, 33 mM diethanolamine, pH 7.5); Rhizobium leguminosarum [Jonas 2008]
- 57 mM for p-nitrophenyl ethyl phosphate (mutant enzyme H218A, at 30°C, in 44 mM succinic acid, 33 mM imidazole, 33 mM diethanolamine, pH 7.5); Rhizobium leguminosarum [Jonas 2008]
- 6 mM for bis(4-nitrophenyl)phosphate (mutant C40G, pH 7.4, 37°C); Arabidopsis thaliana [Spaeth 2007]
- 6 mM for p-nitrophenylthymidine 5'-phosphate; Lactobacillus acidophilus [Sabatini 1969]
- 6.5 mM for bis(4-nitrophenyl)phosphate (mutant F51L, pH 7.4, 37°C); Arabidopsis thaliana [Spaeth 2007]
- 66 mM for p-nitrophenyl methylphosphonate; Bos taurus [Kelly 1977]
- 70 mM for p-nitrophenyl ethyl phosphate (Km above 70 mM, mutant enzyme Y105A, at 30°C, in 44 mM succinic acid, 33 mM imidazole, 33 mM diethanolamine, pH 7.5); Rhizobium leguminosarum [Jonas 2008]
- 73 mM for p-nitrophenyl ethyl phosphate (mutant enzyme K337A, at 30°C, in 44 mM succinic acid, 33 mM imidazole, 33 mM diethanolamine, pH 7.5); Rhizobium leguminosarum [Jonas 2008]
- 8 mM for bis(4-nitrophenyl)phosphate (mutant G62V, pH 7.4, 37°C); Arabidopsis thaliana [Spaeth 2007]
- 8 mM for bis(p-nitrophenyl) phosphate (milk fat globule membrane); Bos taurus [Kanno 1989]
- 8.2 mM for 4-methylumbelliferyl phenylphosphonate; Bos taurus [Hawley 1983]
- 8.5 mM for bis(4-nitrophenyl)phosphate (wild-type, pH 7.4, 37°C); Arabidopsis thaliana [Spaeth 2007]
- 83 mM for 2-naphthyl chloromethylphosphonate; Bos taurus [Kelly 1977]
- 9.74 mM for bis-p-nitrophenyl phosphate (pH 8.5, 37°C); Escherichia coli [Miller 2007]

kcat:
- 0.003 s-1 for (5'-GATCTAAAAGACTT-3')-phosphotyrosine (mutant enzyme H182A, at pH 7.5 and 30°C); Saccharomyces cerevisiae [Comeaux 2015]
- 0.0047 s-1 for p-nitrophenyl ethyl phosphate (mutant enzyme C57A, at 30°C, in 44 mM succinic acid, 33 mM imidazole, 33 mM diethanolamine, pH 7.5); Rhizobium leguminosarum [Jonas 2008]
- 0.007 s-1 for (5'-GATCTAAAAGACTT-3')-phosphotyrosine (mutant enzyme H432R, at pH 7.5 and 30°C); Saccharomyces cerevisiae [Comeaux 2015]
- 0.0088 s-1 for p-Nitrophenyl phenylphosphonate (mutant enzyme C57A, at 30°C, in 44 mM succinic acid, 33 mM imidazole, 33 mM diethanolamine, pH 7.5); Rhizobium leguminosarum [Jonas 2008]
- 0.012 s-1 for (5'-GATCTAAAAGACTT-3')-phosphotyrosine (mutant enzyme H432N, at pH 7.5 and 30°C); Saccharomyces cerevisiae [Comeaux 2015]
- 0.17 s-1 for p-nitrophenyl ethyl phosphate (kcat below 0.17 sec-1, mutant enzyme Y105A, at 30°C, in 44 mM succinic acid, 33 mM imidazole, 33 mM diethanolamine, pH 7.5); Rhizobium leguminosarum [Jonas 2008]
- 0.28 s-1 for (5'-GATCTAAAAGACTT-3')-phosphotyrosine (wild type enzyme, at pH 7.5 and 30°C); Saccharomyces cerevisiae [Comeaux 2015]
- 0.3 s-1 for p-nitrophenyl ethyl phosphate (mutant enzyme H218A, at 30°C, in 44 mM succinic acid, 33 mM imidazole, 33 mM diethanolamine, pH 7.5); Rhizobium leguminosarum [Jonas 2008]
- 0.57 s-1 for p-nitrophenyl ethyl phosphate (mutant enzyme T107A, at 30°C, in 44 mM succinic acid, 33 mM imidazole, 33 mM diethanolamine, pH 7.5); Rhizobium leguminosarum [Jonas 2008]
- 0.8 s-1 for bis(4-nitrophenyl)phosphate (mutant G62V, pH 7.4, 37°C); Arabidopsis thaliana [Spaeth 2007]
- 0.9 s-1 for 2',3'-cAMP (pH 8.0, 45°C, mutant H264Q, presence of Ni2+); Acetivibrio thermocellus [Keppetipola 2007]
- 1 s-1 for p-Nitrophenyl phenylphosphonate (mutant enzyme H218A, at 30°C, in 44 mM succinic acid, 33 mM imidazole, 33 mM diethanolamine, pH 7.5); Rhizobium leguminosarum [Jonas 2008]
- 1.1 s-1 for p-nitrophenyl ethyl phosphate (mutant enzyme N78A, at 30°C, in 44 mM succinic acid, 33 mM imidazole, 33 mM diethanolamine, pH 7.5); Rhizobium leguminosarum [Jonas 2008]
- 1.5 s-1 for p-Nitrophenyl phenylphosphonate (mutant enzyme N78A, at 30°C, in 44 mM succinic acid, 33 mM imidazole, 33 mM diethanolamine, pH 7.5); Rhizobium leguminosarum [Jonas 2008]
- 1.6 s-1 for p-nitrophenyl ethyl phosphate (mutant enzyme C57S, at 30°C, in 44 mM succinic acid, 33 mM imidazole, 33 mM diethanolamine, pH 7.5); Rhizobium leguminosarum [Jonas 2008]
- 1.7 s-1 for 2',3'-cAMP (pH 8.0, 45°C, wild-type, presence of Ni2+); Acetivibrio thermocellus [Keppetipola 2007]
- 1.8 s-1 for bis(4-nitrophenyl)phosphate (mutant P178A, pH 7.4, 37°C); Arabidopsis thaliana [Spaeth 2007]
- 105.7 s-1 for bis-p-nitrophenyl phosphate (+/- 2.8, with 1 mM Ni2+); Methanocaldococcus jannaschii [Chen 2004]
- 117.5 s-1 for 2',3'-cAMP (pH 8.0, 45°C, mutant H189E, presence of Mn2+); Acetivibrio thermocellus [Keppetipola 2007]
- 12 s-1 for 2',3'-cAMP (pH 8.0, 45°C, mutant H264N, presence of Ni2+); Acetivibrio thermocellus [Keppetipola 2007]
- 12 s-1 for p-Nitrophenyl phenylphosphonate (mutant enzyme K337A, at 30°C, in 44 mM succinic acid, 33 mM imidazole, 33 mM diethanolamine, pH 7.5); Rhizobium leguminosarum [Jonas 2008]
- 125.9 s-1 for bis-p-nitrophenyl phosphate (+/- 8.1, with 20 mM PO43- and 1 mM Ni2+); Methanocaldococcus jannaschii [Chen 2004]
- 13.8 s-1 for 2',3'-cAMP (pH 8.0, 45°C, mutant D392N, presence of Mn2+); Acetivibrio thermocellus [Keppetipola 2007]
- 130.2 s-1 for bis-p-nitrophenyl phosphate (+/- 8.6, with 50 mM PO43- and 1 mM Ni2+); Methanocaldococcus jannaschii [Chen 2004]
- 16 s-1 for p-Nitrophenyl phenylphosphonate (wild type enzyme, at 30°C, in 44 mM succinic acid, 33 mM imidazole, 33 mM diethanolamine, pH 7.5); Rhizobium leguminosarum [Jonas 2008]
- 18 s-1 for 2',3'-cAMP (pH 8.0, 45°C, mutant H264A, presence of Ni2+); Acetivibrio thermocellus [Keppetipola 2007]
- 18 s-1 for p-nitrophenyl ethyl phosphate (mutant enzyme Q13A, at 30°C, in 44 mM succinic acid, 33 mM imidazole, 33 mM diethanolamine, pH 7.5); Rhizobium leguminosarum [Jonas 2008]
- 19.3 s-1 for 2',3'-cAMP (pH 8.0, 45°C, mutant R237A, presence of Ni2+); Acetivibrio thermocellus [Keppetipola 2007]
- 19.8 s-1 for bis-p-nitrophenyl phosphate (pH 8.5, 37°C); Escherichia coli [Miller 2007]
- 2.1 s-1 for 2',3'-cAMP (pH 8.0, 45°C, mutant H376D, presence of Mn2+); Acetivibrio thermocellus [Keppetipola 2007]
- 2.3 s-1 for bis(4-nitrophenyl)phosphate (mutant F51L, pH 7.4, 37°C); Arabidopsis thaliana [Spaeth 2007]
- 2.4 s-1 for p-Nitrophenyl phenylphosphonate (mutant enzyme T107A, at 30°C, in 44 mM succinic acid, 33 mM imidazole, 33 mM diethanolamine, pH 7.5); Rhizobium leguminosarum [Jonas 2008]
- 2.5 s-1 for 2',3'-cAMP (pH 8.0, 45°C, mutant D236A, presence of Ni2+); Acetivibrio thermocellus [Keppetipola 2007]
- 2.7 s-1 for p-Nitrophenyl phenylphosphonate (mutant enzyme Y105A, at 30°C, in 44 mM succinic acid, 33 mM imidazole, 33 mM diethanolamine, pH 7.5); Rhizobium leguminosarum [Jonas 2008]
- 2.9 s-1 for p-nitrophenyl ethyl phosphate (mutant enzyme K337A, at 30°C, in 44 mM succinic acid, 33 mM imidazole, 33 mM diethanolamine, pH 7.5); Rhizobium leguminosarum [Jonas 2008]
- 20.3 s-1 for bis-p-nitrophenyl phosphate (pH 8.5, 37°C, presence of 0.5 mM phosphate); Escherichia coli [Miller 2007]
- 23.2 s-1 for 2',3'-cAMP (pH 8.0, 45°C, wild-type, presence of Mn2+); Acetivibrio thermocellus [Keppetipola 2007]
- 253 s-1 for 2',3'-cAMP (pH 8.0, 45°C, mutant H264Q, presence of Mn2+); Acetivibrio thermocellus [Keppetipola 2007]
- 26 s-1 for p-Nitrophenyl phenylphosphonate (mutant enzyme Q13A, at 30°C, in 44 mM succinic acid, 33 mM imidazole, 33 mM diethanolamine, pH 7.5); Rhizobium leguminosarum [Jonas 2008]
- 3-6 s-1 for 2',3'-cAMP (pH 8.0, 45°C, mutant H189D, presence of Mn2+); Acetivibrio thermocellus [Keppetipola 2007]
- 3.1 s-1 for bis(4-nitrophenyl)phosphate (mutant C40G, pH 7.4, 37°C); Arabidopsis thaliana [Spaeth 2007]
- 3.26 s-1 for p-nitrophenyl 5'-thymidine monophosphate (+/- 0.006, with 1mM Ni2+); Methanocaldococcus jannaschii [Chen 2004]
- 3.3 s-1 for 2',3'-cAMP (pH 8.0, 45°C, mutant H189Q, presence of Mn2+); Acetivibrio thermocellus [Keppetipola 2007]
- 3.3 s-1 for p-Nitrophenyl phenylphosphonate (mutant enzyme C57S, at 30°C, in 44 mM succinic acid, 33 mM imidazole, 33 mM diethanolamine, pH 7.5); Rhizobium leguminosarum [Jonas 2008]
- 3.6 s-1 for 2',3'-cAMP (pH 8.0, 45°C, mutant R237K, presence of Ni2+); Acetivibrio thermocellus [Keppetipola 2007]
- 3.7 s-1 for 2',3'-cAMP (pH 8.0, 45°C, mutant H189A, presence of Mn2+); Acetivibrio thermocellus [Keppetipola 2007]
- 3.9 s-1 for bis(4-nitrophenyl)phosphate (mutant C25G, pH 7.4, 37°C); Arabidopsis thaliana [Spaeth 2007]
- 33 s-1 for 2',3'-cAMP (pH 8.0, 45°C, mutant R237Q, presence of Ni2+); Acetivibrio thermocellus [Keppetipola 2007]
- 4 s-1 for bis(4-nitrophenyl)phosphate (mutant E208A, pH 7.4, 37°C); Arabidopsis thaliana [Spaeth 2007]
- 4.6 s-1 for bis(4-nitrophenyl)phosphate (mutant P64A, pH 7.4, 37°C); Arabidopsis thaliana [Spaeth 2007]
- 40.5 s-1 for 2',3'-cAMP (pH 8.0, 45°C, mutant H376N, presence of Mn2+); Acetivibrio thermocellus [Keppetipola 2007]
- 43.5 s-1 for 2',3'-cAMP (pH 8.0, 45°C, mutant D236A, presence of Mn2+); Acetivibrio thermocellus [Keppetipola 2007]
- 52.3 s-1 for 2',3'-cAMP (pH 8.0, 45°C, mutant H264D, presence of Mn2+); Acetivibrio thermocellus [Keppetipola 2007]
- 52.9 s-1 for p-Nitrophenylphosphorylcholine (+/- 1.0, with 20 mM Mn2+); Methanocaldococcus jannaschii [Chen 2004]
- 65.9 s-1 for 2',3'-cAMP (pH 8.0, 45°C, mutant D236N, presence of Mn2+); Acetivibrio thermocellus [Keppetipola 2007]
- 68.5 s-1 for bis(4-nitrophenyl)phosphate (mutant R252G, pH 7.4, 37°C); Arabidopsis thaliana [Spaeth 2007]
- 7.4 s-1 for bis(4-nitrophenyl)phosphate (wild-type, pH 7.4, 37°C); Arabidopsis thaliana [Spaeth 2007]
- 8.6 s-1 for p-Nitrophenylphosphorylcholine (+/- 0.5, with 1 mM Ni2+); Methanocaldococcus jannaschii [Chen 2004]
- 8.8 s-1 for 2',3'-cAMP (pH 8.0, 45°C, mutant D392E, presence of Mn2+); Acetivibrio thermocellus [Keppetipola 2007]
- 9.3 s-1 for 2',3'-cAMP (pH 8.0, 45°C, mutant D236N, presence of Ni2+); Acetivibrio thermocellus [Keppetipola 2007]
- 9.5 s-1 for p-nitrophenyl ethyl phosphate (wild type enzyme, at 30°C, in 44 mM succinic acid, 33 mM imidazole, 33 mM diethanolamine, pH 7.5); Rhizobium leguminosarum [Jonas 2008]

kcat/KM:
- 0.9 mM-1 s-1 for (5'-GATCTAAAAGACTT-3')-phosphotyrosine (mutant enzyme H182A, at pH 7.5 and 30°C); Saccharomyces cerevisiae [Comeaux 2015]
- 1.5 mM-1 s-1 for (5'-GATCTAAAAGACTT-3')-phosphotyrosine (mutant enzyme H432R, at pH 7.5 and 30°C); Saccharomyces cerevisiae [Comeaux 2015]
- 250 mM-1 s-1 for (5'-GATCTAAAAGACTT-3')-phosphotyrosine (wild type enzyme, at pH 7.5 and 30°C); Saccharomyces cerevisiae [Comeaux 2015]
- 4.7 mM-1 s-1 for (5'-GATCTAAAAGACTT-3')-phosphotyrosine (mutant enzyme H432N, at pH 7.5 and 30°C); Saccharomyces cerevisiae [Comeaux 2015]

Specific activity:
- kinetics; synthetic construct [Takebayashi 2004]
- no basal activity is detected using the Pde1-/- knockout mutant in the standard assay and also the addition of Ca2+/calmodulin does not elicit any PDE acitivty; Mus musculus [Cygnar 2009]
- 0.0015 µmol/min/mg (wild-type protein, in the absence of Ca2+, reflecting the basal PDE activity in the cilia, 37°C, pH not specified in the publication); Mus musculus [Cygnar 2009]
- 0.0034 µmol/min/mg (wild-type cilial PDE, supplemented with Ca2+ and calmodulin, 2.3fold increased compared compared to the assay without Ca2+, 37°C, pH not specified in the publication); Mus musculus [Cygnar 2009]
- 0.03 µmol/min/mg (cytoplasmic membrane of mammary gland); Bos taurus [Kanno 1989]
- 0.103 µmol/min/mg; Homo sapiens [Sakura 1998]
- 0.169 µmol/min/mg; Physarum polycephalum [Robinson 1986]
- 0.183 µmol/min/mg; Avena sativa [Udvardy 1970]
- 0.23 µmol/min/mg (liver microsomes, substrate: p-nitrophenylthymidine 5'-phosphate); Homo sapiens [Razzell 1961a]
- 0.3 µmol/min/mg (liver microsomes, substrate: p-nitrophenylthymidine 5'-phosphate); Rattus norvegicus [Razzell 1961a]
- 0.47 µmol/min/mg (kidney microsomes, substrate: p-nitrophenylthymidine 5'-phosphate); Homo sapiens [Razzell 1961a]
- 0.48 µmol/min/mg (substrate: NAD+); Rattus norvegicus [Futai 1967]
- 0.63 µmol/min/mg (kidney microsomes, substrate: p-nitrophenylthymidine 5'-phosphate); Rattus norvegicus [Razzell 1961a]
- 0.9 µmol/min/mg; Lupinus luteus [Jakubowski 1983]
- 1.1 µmol/min/mg; Homo sapiens [Maruyama 1993b]
- 1.2 µmol/min/mg (substrate: p-nitrophenyluridine 5'-phosphate); Rattus norvegicus [Futai 1967]
- 1.88 µmol/min/mg (substrate: ApU); Rattus norvegicus [Futai 1967]
- 125.2 µmol/min/mg; Beta vulgaris [Lerch 1972]
- 13 µmol/min/mg (nucleotide pyrophosphatase/phosphodiesterase I); Rattus norvegicus [Lopez-Gomez 1998]
- 13.4 µmol/min/mg; Lactobacillus acidophilus [Sabatini 1969]
- 15.5-29 µmol/min/mg; Sus scrofa [Razzell 1961b, Razzell 1963]
- 16 µmol/min/mg (calf); Bos taurus [Maruyama 1993a]
- 2.16 µmol/min/mg (pH 5.0, 60°C); Hordeum vulgare [Dhule 2006]
- 253.3 µmol/min/mg; Daucus carota [Harvey 1970]
- 3230 µmol/min/mg (FS-44: 5'-PDase activity of bifunctional enzyme: cyclic-ribonucleotide phosphomutase-5'-phosphodiesterase); Aspergillus niger [Chohnan 1994]
- 411 µmol/min/mg (PC-1, phosphodiesterase I activity, substrate: p-nitrophenylthymidine 5'-phosphate); Rattus norvegicus [Uriarte 1995]
- 47.7 µmol/min/mg; Bos taurus [Kelly 1977]
- 5.08 µmol/min/mg; Homo sapiens [Ito 1987]
- 51.8 µmol/min/mg; Hordeum vulgare [Wang 1993]
- 7.65 µmol/min/mg; Flammulina velutipes [Kurosawa 1984]
- 8570 µmol/min/mg (pH 5.0, 60°C); Hordeum vulgare [Deoda 2003]

Function:
- Tdp1 is known to interact stably with BER proteins: DNA polymerase beta, XRCC1, PARP1 and DNA ligase III; Homo sapiens [Lebedeva 2011]
- expression and sequence comparisons, overview; Homo sapiens, Mus musculus [Traini 2014]
- knockdown of the enzyme TDP1 in U2-OS cells does not increase sensitivity to gimatecan; Homo sapiens [Perego 2011]
- overexpression of the active enzyme protects the parasites against topoisomerase IB inhibitor camptothecin and oxidative agent H2O2-mediated cytotoxicity and its downregulation rendered the parasites hypersensitive to camptothecin. Downregulation of LdTdp1 mRNA occurs because of blockage of transcription rather than increased turnover, transcriptional regulation, overview; Leishmania donovani [Banerjee 2010]
- the enzyme is composed of two domains related by a pseudo-twofold axis of symmetry. Each domain contributes a histidine and a lysine residue to form an active site that is centrally located at the symmetry axis. Four additional residues N283, Q294, N516, and E538 are also positioned near the active site; Homo sapiens [Nguyen 2012]
- evolution (conservation of the active site motifs typical for all Tdp1 proteins); Leishmania donovani [Banerjee 2010]
- evolution (the enzyme belongs to the phospholipase D, PLD, superfamily, which consists of a highly diverse collection of prokaryotic and eukaryotic enzymes, such as bacterial, plant and mammalian PLDs, cardiolipin and phosphatidylserine synthases, Salmonella typhimurium Nuc and mammalian DNase II endonucleases, restriction enzyme BfiI, poxvirus envelope proteins p37K and K4L, and eukaryotic Tdp1, sequence comparison. Family members show the presence of two histidine-lysine-aspartate-asparagine-HKDN-(HxKx4Dx6N; x being any amino acid) motifs); Mus musculus, Rattus norvegicus, Canis lupus familiaris, Gallus gallus, Drosophila melanogaster [Comeaux 2014]
- evolution (the enzyme belongs to the phospholipase D, PLD, superfamily, which consists of a highly diverse collection of prokaryotic and eukaryotic enzymes, such as bacterial, plant and mammalian PLDs, cardiolipin and phosphatidylserine synthases, Salmonella typhimurium Nuc and mammalian DNase II endonucleases, restriction enzyme BfiI, poxvirus envelope proteins p37K and K4L, and eukaryotic Tdp1, sequence comparison. Family members show the presence of two histidine-lysine-aspartate-asparagine-HKDN-(HxKx4Dx6N; x being any amino acid) motifs, three-dimensional structural comparison of PLD superfamily members, overview); Saccharomyces cerevisiae [Comeaux 2014]
- evolution (the enzyme belongs to the phospholipase D, PLD, superfamily, which consists of a highly diverse collection of prokaryotic and eukaryotic enzymes, such as bacterial, plant and mammalian PLDs, cardiolipin and phosphatidylserine synthases, Salmonella typhimurium Nuc and mammalian DNase II endonucleases, restriction enzyme BfiI, poxvirus envelope proteins p37K and K4L, and eukaryotic Tdp1, sequence comparison. Family members show the presence of two histidine-lysine-aspartate-asparagine-HKDN-(HxKx4Dx6N; x being any amino acid) motifs, three-dimensional structural comparison of four PLD superfamily members, overview); Homo sapiens [Comeaux 2014]
- evolution (the enzyme is a member of the metallophosphoesterase enzyme family, the molecular mass of secreted SMPDL3A is tissue and/or species dependent); Homo sapiens, Mus musculus [Traini 2014]
- evolution (the enzyme is a member of the phospholipase D superfamily of enzymes that catalyze the hydrolysis of a variety of phosphodiester bonds in many different substrates); Homo sapiens [Nguyen 2012]
- evolution (the enzyme is phylogenetically conserved); Drosophila melanogaster [Guo 2014]
- evolution (the enzymes belongs to the ectonucleotide pyrophosphatase/phosphodiesterase (NPP) family); Homo sapiens [Nadel 2014]
- evolution (tyrosyl-DNA phosphodiesterase I is a member of the phospholipase D superfamily of enzymes); Homo sapiens [Lv 2014]
- malfunction (PC-1 is the major source of the elevated phosphate levels in chondrocytes and fibroblasts of patients with familial calcium pyrophosphate dehydrate deposition disease, CPPD. CPPD crystals may be a hallmark of the pathology of osteoarthritis); Homo sapiens [Patel 2009]
- malfunction (Pde1c-/- and Pde4a-/- knockout mutants to examine the role of the PDEs in olfactory transduction. Pde1c-/- OSNs (olfactory sensory neuron cilia) show reduced sensitivity and attenuated adaptation to repeated stimulation, suggesting that PDE1C may be involved in regulating sensitivity and adaptation); Mus musculus [Cygnar 2009]
- malfunction (Tdp1-/- enzyme knockout mice do not show increased sensitivity to etoposide, i.e. VP16); Mus musculus [Comeaux 2014]
- malfunction (Tdp1-knock-out Gallus gallus DT40 cells are hypersensitive to camptothecin and bleomycin but also to etoposide, methyl methanesulfonate, H2O2, and ionizing radiation and they are deficient in mitochondrial enzyme activity, phenotype, overview); Gallus gallus [Murai 2012]
- malfunction (a loss-of-function AtTDP mutation displays developmental defects and dwarf phenotype in Arabidopsis. This phenotype is substantially caused by decreased cell numbers without any change of individual cell sizes. The tdp plants exhibit hypersensitivities to camptothecin, a potent topoisomerase I inhibitor, and show rigorous cell death in cotyledons and rosette leaves, suggesting the failure of DNA damage repair in tdp mutants); Arabidopsis thaliana [Lee 2010]
- malfunction (aberrant nucleotide pyrophosphatase/phosphodiesterase-1 (NPP1) activity is associated with chondrocalcinosis, osteoarthritis, and type 2 diabetes); Homo sapiens [Nadel 2014]
- malfunction (deletion of the enzyme in budding yeast leads to an increase in Topo1-dependent cytotoxicity either induced by expression of the toxic Topo1T722A mutant enzyme or cells treated with camptothecin); Saccharomyces cerevisiae [Comeaux 2014]
- malfunction (enzyme knockdown cells are hypersensitive to etoposide. Late, but not early double-stranded break signaling response is altered in human cells lacking the enzyme. Enzyme knockdown impairs the repair of topoisomerase II-induced DNA double-stranded breaks); Homo sapiens [Borda 2015]
- malfunction (mutations of the Tdp1 gene are involved in the disease spinocerebellar ataxia with axonal neuropathy); Homo sapiens [Lee 2010]
- malfunction (phosphodiesterase-1 inhibition decreases vascular contraction in arteries from angiotensin II hypertensive, but not control, rats); Rattus norvegicus [Giachini 2011]
- malfunction (the c03958 insertion gene gkt disruption mutant of TDP1 is generally healthy and fertile, but females exhibit reduced lifespan and diminished climbing ability. Insertion mutant c03958 larvae are exposed to bleomycin, an agent that produces oxidative DNA damage, or topoisomerase I-targeted drugs (camptothecin and a noncamptothecin indenoisoquinoline derivative, LMP-776), survivors display rough eye patches, which are rescued by neuronal expression of wild-type enzyme TDP1, overview); Drosophila melanogaster [Guo 2014]
- malfunction (the mutation H493R forms the molecular basis for the autosomal recessive neurodegenerative disease spinocerebellar ataxia with axonal neuropathy, SCAN1, and results in an increased stability of its Tdp1-DNA reaction intermediate, overview. Enzyme inhibition might potentiate camptothecin-based chemotherapy, overview); Homo sapiens [Comeaux 2014]

References:
[Futai 1967] Futai, M.; Mizuno, D. A new phosphodiesterase forming nucleoside 5'-monophosphate from rat liver. Its partial purification and substrate specificity for nicotinamide adenine dinucleotide and oligonucleotides (1967), J. Biol. Chem., 242, 5301-5307.
[Sakura 1998] Sakura, H.; Nagashima, S.; Nakashima, A.; Maeda, M. Characterization of fetal serum 5'-nucleotide phosphodiesterase: A novel function as a platelet aggregation inhibitor in fetal circulation (1998), Thromb. Res., 91, 83-89.
[Kanno 1989] Kanno, C.; Ohmura, Y.; Yanagisawa, H. Comparative study of the enzymatic properties of phosphodiesterases I from the plasma membrane of lactating bovine mammary gland and bovine milk fat globule membrane (1989), Agric. Biol. Chem., 53, 607-613.
[Fukazawa 1985] Fukazawa, H.; Suzuki, H.; Tanaka, N. A novel tumor-associated molecular species of 5'-nucleotide phosphodiesterase (1985), Biochem. Biophys. Res. Commun., 130, 1072-1077.
[Ito 1987] Ito, K.; Yamamoto, T.; Minamiura, N. Phosphodiesterase I in human urine: purification and characterization of the enzyme (1987), J. Biochem., 102, 359-367.
[Robinson 1986] Robinson, A.K.; Barnes, L.D. Three diadenosine 5',5'''-P1,P4-tetraphosphate hydrolytic enzymes from Physarum polycephalum with differential effects by calcium: a specific dinucleoside polyphosphate pyrophosphohydrolase, a nucleotide pyrophosphatase, and a phosphodiesterase (1986), Arch. Biochem. Biophys., 248, 502-515.
[Jakubowski 1983] Jakubowski, H.; Guranowski, A. Enzymes hydrolyzing ApppA and/or AppppA in higher plants. Purification and some properties of diadenosine triphosphatase, diadenosine tetraphosphatase, and phosphodiesterase from yellow lupin (Lupinus luteus) seeds (1983), J. Biol. Chem., 258, 9982-9989.
[Lerch 1972] Lerch, B.; Wolf, G. Isolation of phosphodiesterase from sugar beet leaves (1972), Biochim. Biophys. Acta, 258, 206-218.
[Harvey 1970] Harvey, C.L.; Olson, K.C.; Wright, R. Further purification and properties of phosphodiesterase from the carrot (1970), Biochemistry, 9, 921-925.
[Razzell 1961a] Razzell, W.E. Tissue and intracellular distribution of two phophodiesterases (1961), J. Biol. Chem., 236, 3028-3030.
[Razzell 1961b] Razzell, W.E. Partial purification and properties of phosphodiesterase I from hog kidney (1961), J. Biol. Chem., 236, 3031-3036.
[Hawley 1983] Hawley, D.M.; Crisp, M.; Hodes, M.E. The synthesis of 4-methylumbelliferyl phenylphosphonate and its use in an improved method for the zymogram analysis of phosphodiesterase I (1983), Anal. Biochem., 129, 522-528.
[Hawley 1984] Hawley, D.M.; Schulz, A.R.; Hodes, M.E. A comparative kinetic analysis of six substrates widely used for the detection and quantitation of phosphodiesterase I (1984), Enzyme, 32, 105-109.
[Wang 1993] Wang, A.Y.; Juang, R.H.; Chang, C.T.; Sung, H.Y. Purification and characterization of 5'-phosphodiesterase from barley rootlets (1993), Biochem. Mol. Biol. Int., 29, 1095-1102.
[Maruyama 1993a] Maruyama, E.; Iwamatsu, A.; Takashima, S. Purification and amino acid microsequencing of alkaline phosphodiesterase I from calf kidney (1993), Biochem. Mol. Biol. Int., 29, 579-586.
[Maruyama 1993b] Maruyama, E.; Takashima, S. Characterization of over-expressed alkaline phosphodiesterase I in tumor-derived fibroblasts from patients with neurofibromatosis (1993), Cell Biochem. Funct., 11, 271-277.
[Chohnan 1994] Chohnan, S.; Nagata, T.; Midorikawa, Y. Purification and characterization of a novel bifunctional enzyme, cyclic-ribonucleotide phosphomutase-5'-phosphodiesterase, from Aspergillus niger (1994), Biosci. Biotechnol. Biochem., 58, 250-255.
[Lopez-Gomez 1998] Lopez-Gomez, J.; Costas, M.J.; Meireles Ribeiro, J.; Fernandez, A.; Romero, A.; Avalos, M.; Cameselle, J.C. Glycine-enhanced inhibition of rat liver nucleotide pyrophosphatase/phosphodiesterase-I by EDTA: a full account of the reported inhibition by commercial preparations of acidic fibroblast growth factor (FGF-1) (1998), FEBS Lett., 421, 77-79.
[Uriarte 1995] Uriarte, M.; Stalmans, W.; Hickman, S.; Bollen, M. Regulation of purified hepatic PC-1 (phosphodiesterase-I/nucleotide pyrophosphatase) by threonine auto(de)phosphorylation and by binding of acidic fibroblast growth factor (1995), Biochem. J., 306, 271-277.
[Stefanovic 1995] Stefanovic, V.; Vlahovic, P.; Ardaillou, R. Characterization and control of expression of cell surface alkaline phosphodiesterase I activity in rat mesangial glomerular cells (1995), Renal Physiol. Biochem., 18, 12-20.
[Kelly 1977] Kelly, S.J.; Butler, L.G. Enzymic hydrolysis of phosphonate esters. Reaction mechanism of intestinal 5'-nucleotide phosphodiesterase (1977), Biochemistry, 16, 1102-1104.
[Udvardy 1970] Udvardy, J.; Marre, E.; Farkas, G.L. Purification and properties of a phosphodiesterase from Avena leaf tissues (1970), Biochim. Biophys. Acta, 206, 392-403.
[Sabatini 1969] Sabatini, Z.J.; Hotchkiss, R.D. Preparation of an exonuclease from Lactobacillus which releases 5'-mononucleotides from polynucleotides (1969), Biochemistry, 8, 4831-4837.
[Razzell 1963] Razzell, W.E. Phosphodiesterases (1963), Methods Enzymol., 6, 236-258.
[Kurosawa 1984] Kurosawa, S.i.; Hayashi, M.; Ishizawa, H. Purification and properties of alkaline phosphodiesterase from the fruit body of Flammulina velutipes (1984), Agric. Biol. Chem., 48, 299-305.
[Deoda 2003] Deoda, A.J.; Singhal, R.S. 5'-Phosphodiesterase (5'-PDE) from germinated barley for hydrolysis of RNA to produce flavour nucleotides (2003), Biores. Technol., 88, 245-250.
[Takebayashi 2004] Takebayashi, S.; Ikeda, M.; Takeuchi, M.; Shinkai, S. Metal ion induced allosteric transition in the catalytic activity of an artificial phosphodiesterase (2004), Chem. Commun. (Camb.), 2004, 420-421.
[Chen 2004] Chen, S.; Yakunin, A.F.; Kuznetsova, E.; Busso, D.; Pufan, R.; Proudfoot, M.; Kim, R.; Kim, S.H. Structural and Functional Characterization of a Novel Phosphodiesterase from Methanococcus jannaschii (2004), J. Biol. Chem., 279, 31854-31862.
[Spaeth 2007] Spaeth, B.; Settele, F.; Schilling, O.; DAngelo, I.; Vogel, A.; Feldmann, I.; Meyer-Klaucke, W.; Marchfelder, A. Metal requirements and phosphodiesterase activity of tRNase Z enzymes (2007), Biochemistry, 46, 14742-14750.
[Keppetipola 2007] Keppetipola, N.; Shuman, S. Characterization of the 2,3 cyclic phosphodiesterase activities of Clostridium thermocellum polynucleotide kinase-phosphatase and bacteriophage lambda phosphatase (2007), Nucleic Acids Res., 35, 7721-7732.
[Dhule 2006] Dhule, S.S.; Shetty, P.R.; Iyer, J.L.; Singhal, R.S. Purification and characterization of 5-phosphodiesterase from germinated barley (2006), Process Biochem., 41, 1899-1902.
[Miller 2007] Miller, D.J.; Shuvalova, L.; Evdokimova, E.; Savchenko, A.; Yakunin, A.F.; Anderson, W.F. Structural and biochemical characterization of a novel Mn2+-dependent phosphodiesterase encoded by the yfcE gene (2007), Protein Sci., 16, 1338-1348.
[Jonas 2008] Jonas, S.; van Loo, B.; Hyvoenen, M.; Hollfelder, F. A new member of the alkaline phosphatase superfamily with a formylglycine nucleophile: structural and kinetic characterisation of a phosphonate monoester hydrolase/phosphodiesterase from Rhizobium leguminosarum (2008), J. Mol. Biol., 384, 120-136.
[Patel 2009] Patel, S.D.; Habeski, W.M.; Cheng, A.C.; de la Cruz, E.; Loh, C.; Kablaoui, N.M. Quinazolin-4-piperidin-4-methyl sulfamide PC-1 inhibitors: alleviating hERG interactions through structure based design (2009), Bioorg. Med. Chem. Lett., 19, 3339-3343.
[Cygnar 2009] Cygnar, K.D.; Zhao, H. Phosphodiesterase 1C is dispensable for rapid response termination of olfactory sensory neurons (2009), Nat. Neurosci., 12, 454-462.
[Perego 2011] Perego, P.; Cossa, G.; Tinelli, S.; Corna, E.; Carenini, N.; Gatti, L.; De Cesare, M.; Ciusani, E.; Zunino, F.; Luison, E.; Canevari, S.; Zaffaroni, N.; Beretta, G.L. Role of tyrosyl-DNA phosphodiesterase 1 and inter-players in regulation of tumor cell sensitivity to topoisomerase I inhibition (2011), Biochem. Pharmacol., 83, 27-36.
[Lebedeva 2011] Lebedeva, N.A.; Rechkunova, N.I.; Lavrik, O.I. AP-site cleavage activity of tyrosyl-DNA phosphodiesterase 1 (2011), FEBS Lett., 585, 683-686.
[Giachini 2011] Giachini, F.R.; Lima, V.V.; Carneiro, F.S.; Tostes, R.C.; Webb, R.C. Decreased cGMP level contributes to increased contraction in arteries from hypertensive rats: role of phosphodiesterase 1 (2011), Hypertension, 57, 655-663.
[Banerjee 2010] Banerjee, B.; Roy, A.; Sen, N.; Majumder, H.K. A tyrosyl DNA phosphodiesterase 1 from kinetoplastid parasite Leishmania donovani (LdTdp1) capable of removing topo I-DNA covalent complexes (2010), Mol. Microbiol., 78, 119-137.
[Lee 2010] Lee, S.Y.; Kim, H.; Hwang, H.J.; Jeong, Y.M.; Na, S.H.; Woo, J.C.; Kim, S.G. Identification of tyrosyl-DNA phosphodiesterase as a novel DNA damage repair enzyme in Arabidopsis (2010), Plant Physiol., 154, 1460-1469.
[Comeaux 2014] Comeaux, E.Q.; van Waardenburg, R.C. Tyrosyl-DNA phosphodiesterase I resolves both naturally and chemically induced DNA adducts and its potential as a therapeutic target (2014), Drug Metab. Rev., 46, 494-507.
[Murai 2012] Murai, J.; Huang, S.Y.; Das, B.B.; Dexheimer, T.S.; Takeda, S.; Pommier, Y. Tyrosyl-DNA phosphodiesterase 1 (TDP1) repairs DNA damage induced by topoisomerases I and II and base alkylation in vertebrate cells (2012), J. Biol. Chem., 287, 12848-12857.
[Traini 2014] Traini, M.; Quinn, C.M.; Sandoval, C.; Johansson, E.; Schroder, K.; Kockx, M.; Meikle, P.J.; Jessup, W.; Kritharides, L. Sphingomyelin phosphodiesterase-like 3A (SMPDL3A) is a novel nucleotide phosphodiesterase regulated by cholesterol in human macrophages (2014), J. Biol. Chem., 289, 32895-32913.
[Nguyen 2012] Nguyen, T.X.; Morrell, A.; Conda-Sheridan, M.; Marchand, C.; Agama, K.; Bermingham, A.; Bermingam, A.; Stephen, A.G.; Chergui, A.; Naumova, A.; Fisher, R.; OKeefe, B.R.; Pommier, Y.; Cushman, M. Synthesis and biological evaluation of the first dual tyrosyl-DNA phosphodiesterase I (Tdp1)-topoisomerase I (Top1) inhibitors (2012), J. Med. Chem., 55, 4457-4478.
[Lv 2014] Lv, P.C.; Agama, K.; Marchand, C.; Pommier, Y.; Cushman, M. Design, synthesis, and biological evaluation of O-2-modified indenoisoquinolines as dual topoisomerase I-tyrosyl-DNA phosphodiesterase I inhibitors (2014), J. Med. Chem., 57, 4324-4336.
[Nadel 2014] Nadel, Y.; Lecka, J.; Gilad, Y.; Ben-David, G.; Foerster, D.; Reiser, G.; Kenigsberg, S.; Camden, J.; Weisman, G.A.; Senderowitz, H.; Sevigny, J.; Fischer, B. Highly potent and selective ectonucleotide pyrophosphatase/phosphodiesterase I inhibitors based on an adenosine 5-(alpha or gamma)-thio-(alpha,beta- or beta,gamma)-methylenetriphosphate scaffold (2014), J. Med. Chem., 57, 4677-4691.
[Guo 2014] Guo, D.; Dexheimer, T.S.; Pommier, Y.; Nash, H.A. Neuroprotection and repair of 3-blocking DNA ends by glaikit (gkt) encoding Drosophila tyrosyl-DNA phosphodiesterase 1 (TDP1) (2014), Proc. Natl. Acad. Sci. USA, 111, 15816-15820.
[Comeaux 2015] Comeaux, E.Q.; Cuya, S.M.; Kojima, K.; Jafari, N.; Wanzeck, K.C.; Mobley, J.A.; Bjornsti, M.A.; van Waardenburg, R.C. Tyrosyl-DNA phosphodiesterase I catalytic mutants reveal an alternative nucleophile that can catalyze substrate cleavage (2015), J. Biol. Chem., 290, 6203-6214 .
[Borda 2015] Borda, M.A.; Palmitelli, M.; Veron, G.; Gonzalez-Cid, M.; de Campos Nebel, M. Tyrosyl-DNA-phosphodiesterase I (TDP1) participates in the removal and repair of stabilized-Top2alpha cleavage complexes in human cells (2015), Mutat. Res., 781, 37-48 .